L-phenylalanine degradation in Burkholderia pseudomallei (strain K96243)

Class: Amino-acid degradation

Sub-pathway: acetoacetate and fumarate from L-phenylalanine
Step 4 of 6: Homogentisate 1,2-dioxygenase, gene hmgA (BPSL2739), UniProt Q63RD3, EC 1.13.11.5
  homogentisate + O2 = 4-maleylacetoacetate + H(+) [RHEA:15449]
  Cofactors: Fe cation
  Function: Involved in the catabolism of homogentisate (2,5-dihydroxyphenylacetate or 2,5-OH-PhAc), a central intermediate in the degradation of phenylalanine and tyrosine. Catalyzes the oxidative ring cleavage of the aromatic ring of homogentisate to yield maleylacetoacetate.
  Evidence for the pathway: by sequence model
